Organism: Homo sapiens
Source: PhosphoSitePlus disease-associated sites

Proteins with other changes (1):
- DSP (desmoplakin): R2834-me mutation of site; PMID 25733715

Disease: AC
